A KEGG ortholog group

Reactions catalysed:
Long-chain (3R)-3-hydroxyacyl-[acyl-carrier protein] + NADP+ <=> Long-chain 3-oxoacyl-[acyl-carrier protein] + NADPH + H+ (R13259)
Very-long-chain (3R)-3-hydroxyacyl-[acyl-carrier protein] + NADP+ <=> Very-long-chain 3-oxoacyl-[acyl-carrier protein] + NADPH + H+ (R13263)
Ultra-long-chain mono-unsaturated (3R)-3-hydroxyacyl-[acyl-carrier protein] + NADP+ <=> Ultra-long-chain mono-unsaturated 3-oxo-fatty acyl-[acyl-carrier protein] + NADPH + H+ (R13267)
Ultra-long-chain di-unsaturated (3R)-3-hydroxyacyl-[acyl-carrier protein] + NADP+ <=> Ultra-long-chain di-unsaturated 3-oxo-fatty acyl-[acyl-carrier protein] + NADPH + H+ (R13271)

Pathways:
Mycolic acid biosynthesis (map00074)
Metabolic pathways (map01100)
Biosynthesis of secondary metabolites (map01110)

Modules:
Meromycolic acid biosynthesis, initiation and elongation FAS II (KasA) (M00885)
Meromycolic acid biosynthesis, initiation and elongation FAS II (KasA and KasB) (M00886)

Functional classification:
KEGG Orthology (KO) > Brite Hierarchies > Protein families: metabolism > Lipid biosynthesis proteins
Lipid biosynthesis proteins > Fatty acid synthase > Component type

This ortholog is meromycolic acid 3-oxoacyl-[acyl-carrier protein] reductase.
KEGG ortholog K11610
Symbol: mabA
EC: 1.1.1.-

Genes in model organisms:
Mycobacterium tuberculosis H37Rv: fabG1

Cross-references:
COG: COG1028
GO: 0004316

References:
Banerjee A et al. The mabA gene from the inhA operon of Mycobacterium tuberculosis encodes a 3-ketoacyl reductase that fails to confer isoniazid resistance. Microbiology 144 ( Pt 10):2697-704 (1998) PMID:9802011
Marrakchi H et al. MabA (FabG1), a Mycobacterium tuberculosis protein involved in the long-chain  fatty acid elongation system FAS-II. Microbiology (Reading) 148:951-960 (2002) doi:10.1099/00221287-148-4-951
